GALNT14 (Homo sapiens): relations recorded in Comparative Toxicogenomics Database
Pathway Commons computed the links between genes from records about chemicals. Many just mean that two genes share a chemical or a treatment in the cited papers.

GALNT14 has its expression controlled by NOG [PMID 27188386]; TGFB1 [PMID 30165855].
GALNT14 is affected by 17beta-estradiol [PMID 30165855]; 2-palmitoylglycerol [PMID 37199045]; Aflatoxin B2 alpha [PMID 30157460]; CGP 52608 [PMID 28238834]; CH-223191 [PMID 28655636]; N(alpha)-methyl-L-tryptophan [PMID 31054353]; Resveratrol [PMID 23557933]; all-trans-retinoic acid [PMID 23724009, 23830798]; aristolochic acid A [PMID 33212167]; benzo[a]pyrene [PMID 20064835, 22316170, 27901495]; bisphenol A [PMID 31601247]; cadmium atom [PMID 23369406]; carbamazepine [PMID 25979313]; dorsomorphin [PMID 27188386]; doxorubicin [PMID 29803840]; entinostat [PMID 27188386]; fulvestrant [PMID 31601247]; ivermectin [PMID 32959892]; mercury dibromide [PMID 26272509, 27188386]; methylmercury chloride [PMID 28001369]; nickel atom [PMID 25583101]; p-chloromercuribenzoic acid [PMID 26272509, 27188386]; paracetamol [PMID 26690555, 33387578]; phenylmercury acetate [PMID 26272509, 27188386]; potassium chromate [PMID 22714537].
GALNT14 is affected by triclosan [PMID 30510588]; valproic acid [PMID 25979313].
GALNT14 is in a complex with RORA.